Data on one enzyme class from the literature (BRENDA) (part 6 of 10)
Reaction: 1-alkyl-sn-glycero-3-phosphoethanolamine + H2O = 1-alkyl-sn-glycerol 3-phosphate + ethanolamine

Function (continued):
- malfunction (E9.5 ATX null mutants exhibit a failure of neural tube closure, most likely independent of the circulatory failure, which correlates with decreased cell proliferation and increased cell death, obligatory deletion results to embryonic lethality most likely due to aberrant vascular branching morphogenesis and chorio-allantoic fusion); Mus musculus [Fotopoulou 2010]
- malfunction (a recombinant ATX mutant, lacking lysoPLD activity, or heat-inactived ATX also induces lung epithelial cell migration); Homo sapiens [Zhao 2011]
- malfunction (adipocyte-specific knockout FATX-KO mice or mice treated with the lysophosphatidic acid receptor antagonist Ki16425 gain more weight and accumulate more adipose tissue than wild-type or control mice fed a high fat diet); Mus musculus [Rancoule 2014]
- malfunction (down-regulation of endogenous autotaxin expression in 4T1 cells inhibits osteolytic bone metastasis formation independently of primary tumor growth in vivo); Mus musculus [David 2010]
- malfunction (fasting decreases enzyme activity. Nutritional deficiency of 18 : 2- and 18 : 1-containing phosphatidylcholines causes selective reduction of corresponding unsaturated lysophosphatidylcholines relative to other species in the blood circulation. Prolonged fasting of rats causes a greater decrease in the level of lysophosphatidylcholine in the liver than that of phosphatidylethanolamine); Rattus norvegicus [Ino 2012]
- malfunction (in Enpp2 knockout mouse embryos, lysosomes in the visceral endoderm cells are fragmented); Mus musculus [Koike 2009]
- malfunction (knockdown of ATX in zebrafish embryos causes abnormal blood vessel formation. In ATX morphant embryos, the segmental arteries sprouted normally from the dorsal aorta but stalled in the mid-course resulting in aberrant vascular connection around the horizontal myoseptum); Danio rerio [Yukiura 2011]
- metabolism (in contrast to the decreased plasma enzyme activity in fasted rats, lysophosphatidic acid production from lysophosphatidylcholine by the enzyme activity progressively increases); Rattus norvegicus [Ino 2012]
- physiological function (ATX expression and lysophosphatidic acid signalling are vital for the development of the nervous system, ATX and lysophosphatidic acid are necessary for embryonic HIF-1a expression); Mus musculus [Fotopoulou 2010]
- physiological function (ATX moderately facilitates platelet adhesion to fibrinogen, synergistic effect of platelet activation and ATX on LPA generation. ATX binding to platelet integrins enables agonist-stimulated LPA production. The lysophospholipase D generates the bioactive lipid mediator lysophosphatidic acid. Integrin-bound ATX can access cell surface substrates and deliver LPA to cell surface receptors); Homo sapiens [Fulkerson 2011]
- physiological function (ATX promotes localized LPA signaling); Rattus norvegicus [Hausmann 2011]
- physiological function (ATX promotes the migrations of THP-1 and Jurkat cells via Gi-signaling pathway); Homo sapiens [Li 2009]
- physiological function (ATX stimulates tumour-cell migration, angiogenesis and metastasis); Homo sapiens [Inoue 2011]
- physiological function (GDE1 has a weak activity to generate N-palmitoylethanolamine from its corresponding 1-alkenyl-2-hydroxy-glycero-3-phospho(N-acyl)ethanolamines, suggesting that this enzyme is at least in part responsible for the lysophospholipase D activity in mouse brain); Mus musculus [Tsuboi 2011]
- physiological function (GDE4 functions as an N-acylethanolamine-generating lysophospholipase D in living cells. The expression of GDE4 increases the levels of most species of lysophosphatidic acid in the cell); Mus musculus [Tsuboi 2015]
- physiological function (Heminecrolysin induces erythrocyte hemolysis via lysophospholipase D activity. Heminecrolysin efficiently binds to erythrocyte's membrane and provokes phosphatidylserine translocation without cleavage of glycophorin A, suggesting that, unlike spider's phospholipase D, complement is activated only via the classical pathway. Heminecrolysin induces pro-inflammatory cytokine release and causes necrosis in the vascular tissue); Hemiscorpius lepturus [Borchani 2013]
- physiological function (autotaxin exhibits lysophospholipase D activity, hydrolyzing lysophosphatidylcholine to the signalling lipid lysophosphatidic acid); Rattus norvegicus [Hausmann 2010]
- physiological function (autotaxin is a catalytic protein, which possesses lysophospholipase D activity producing lysophosphatidic acid, and is involved in cellular membrane lipid metabolism and remodeling. It acts as a culprit protein for cancer, which potently stimulates cancer cell proliferation and tumor cell motility, augments the tumorigenicity and induces angiogenic responses. Lysophosphatidic acid is a potent mitogen, which facilitates cell proliferation and migration, neurite retraction, platelet aggregation, smooth muscle contraction, actin stress formation and cytokine and chemokine secretion. ATX also catalyzes the formation of cyclic phosphatidic acid, which have antitumor role by antimitogenic regulation of cell cycle, inhibition of cancer invasion and metastasis); Homo sapiens [Tania 2010]
- physiological function (autotaxin is a multifunctional ecto-type phosphodiesterase that converts lysophospholipids such as lysophosphatidylcholine to lysophosphatidic acid by its lysophospholipase D activity. ATX has an essential role in embryonic blood vessel formation. Autotaxin is required for the development of intersegmental arteries in zebrafish); Danio rerio [Yukiura 2011]
- physiological function (autotaxin is a secreted lysophospholipase D that hydrolyzes lysophosphatidylcholine into lysophosphatidic acid, initiating signaling cascades leading to cancer metastasis, wound healing, and angiogenesis); Homo sapiens [Saunders 2011]
- physiological function (autotaxin is a secreted soluble enzyme that generates lysophosphatidic acid through its lysophospholipase D activity); Homo sapiens [East 2010]
- physiological function (autotaxin is an enzyme present in the blood and responsible for biosynthesis of lysophosphatidic acid); Homo sapiens [Song 2010]
- physiological function (autotoxin promotes metastasis and tumor growth); Rattus norvegicus [Jansen 2009b]
- physiological function (constitutive activationof the Rho-ROCK-LIM kinase pathway by extracellular production of lysophosphatidic acid by the action of autotaxin is required to maintain the large size of lysosomes in visceral endoderm cells); Mus musculus [Koike 2009]
- physiological function (expression of autotaxin by cancer cells controls osteolytic bone metastasis formation); Mus musculus, Homo sapiens [David 2010]
- physiological function (in a dextran sodium sulfate mouse model, the enzyme expression level is considerably higher in colonic mucosa of chronically developed colitis than in colonic mucosa of acute colitis. The enzyme is required for lymphocyte transmigration, but not for surface expression of b7-integrin and CD11beta on splenocytes that migrated through epithelial cells. The role of the ATX-LPA axis in leukocyte transendothelial migration through induced high endothelial venule-like vessels has no tropism for surface expression of adhesion molecules on leukocytes); Mus musculus [Hozumi 2013]
- physiological function (lysophospholipase D hydrolyzes lysophosphatidylcholine to form the bioactive lipid lysophosphatidic acid); Homo sapiens [Jiang 2011]
- physiological function (secreted autotaxin, which exhibits lysophospholipase D activity, stimulates lung epithelial cell migration through lysophosphatidic acid generation-dependent and -independent pathways lung cell migration is a crucial step for re-epithelialization that in turn is essential for remodelling and repair after lung injury, overview. Extracellular ATX stimulates cell migration through G?i-coupled LPA receptors, cytoskeleton rearrangement, phosphorylation of PKC delta and cortactin at the leading edge of migrating cells. Cortactin regulates ATX-V5-induced cell migration); Homo sapiens [Zhao 2011]
- physiological function (the autotaxin-lysophosphatidic acid receptor axis plays a causal role in breast tumorigenesis and cancer-related inflammation); Homo sapiens [Liu 2009]
- physiological function (the enzyme and its reaction product lysophosphatidic acid have a critical role in lymphocyte migration to secondary lymphoid organs, involvement of the enzyme in inflammatory bowel disease patients, the enzyme/lysophosphatidic acid has a role in the migration of lymphocytes to the inflamed intestine); Homo sapiens [Hozumi 2013]
- physiological function (the enzyme controls the blood concentration of lysophosphatidic acid); Homo sapiens [Wakelam 2008]
- physiological function (the enzyme is constitutively released from corneal tissues and/or ciliary body into the aqueous humor, with no injury-induced increase in release following freeze-wounding. Wound-induced increases in lysophosphatidic acid-like biological activity are due to linoleoyl species-rich molecular composition in aqueous humor from wounded eyes, possible mechanisms, overview); Oryctolagus cuniculus [Tokumura 2012]
- physiological function (the enzyme is involved in synthesis of lysophosphatidic acid, a phospholipid growth factor acting via lysophosphatidic acid-specific receptors (LPA1R to LPA6R) and involved in several pathologies including obesity. Enzyme expression is up-regulated in obese patients and mice in relationship with insulin resistance and impaired glucose tolerance. Lysophosphatidic acid-specific receptor LPA1R is the most abundant receptor subtype in adipose tissue. Its expression is higher in non-adipocyte cells than in adipocytes and is not altered in obesity. The enzyme increases and receptor LPA1R decreases while preadipocytes differentiate into adipocytes (adipogenesis). Lysophosphatidic acid inhibits adipogenesis through down-regulation of the pro-adipogenic transcription factor PPARgamma2. ATX/LPA signaling impairs glucose homeostasis, regulation of obesity involves the enzyme, overview); Mus musculus [Rancoule 2014]
- physiological function (the enzyme is involved in synthesis of lysophosphatidic acid, a phospholipid growth factor acting via specific receptors (LPA1R to LPA6R) and involved in several pathologies including obesity. ATX/LPA signaling impairs glucose homeostasis, regulation of obesity involves the enzyme, overview); Homo sapiens [Rancoule 2014]
- physiological function (the enzyme is involved in the formation of blood vessel networks in fertilized hen egg white through several lysophosphatidic acid receptors on various extraembryonic membranes, including the yolk sac membrane and chorioallantoic membrane); Gallus gallus [Morishige 2013]
- physiological function (the enzyme is the major lysophosphatidic acid-producing enzyme being involved in a great diversity of (patho)physiological processes. Enzyme-produced lysophosphatidic acid acts on distinct G protein-coupled receptors thereby activating multiple signaling cascades and cellular responses. The ATX-LPA signaling axis is implicated in a remarkably wide variety of physiological and pathological processes, ranging from vascular and neural development to lymphocyte homing, fibrosis and cancer); Rattus norvegicus [Hausmann 2013]
- physiological function (the enzyme is the predominant contributor to lysophosphatidic acid production in the human body, especially in the blood, and therefore has important roles in various physiological functions, including development of vasculature and lymphocyte trafficking); Mus musculus [Kawaguchi 2013]
- physiological function (the enzyme is the primary lysophosphatidic acid-producing phospholipase. Enzyme-lysophosphatidic acid signaling is essential for development and has been implicated in a great diversity of (patho)physiological processes, ranging from lymphocyte homing to tumor progression. Isozyme ATX alpha but not ATX beta binds abundantly to cultured mammalian cells in a manner strictly dependent on heparan sulfate. By mediating bindings to heparan sulfate proteoglycans, the isozyme ATXalpha insertion loop likely serves to target LPA production close to the lysophosphatidic acid receptors); Homo sapiens [Perrakis 2014]
- physiological function (the enzyme is the primary lysophosphatidic acid-producing phospholipase. Enzyme-lysophosphatidic acid, ATX-LPA, signaling is essential for development and has been implicated in a great diversity of (patho)physiological processes, ranging from lymphocyte homing to tumor progression. Isozyme ATX alpha but not ATX beta binds abundantly to cultured mammalian cells in a manner strictly dependent on heparan sulfate. By mediating bindings to heparan sulfate proteoglycans, the isozyme ATXalpha insertion loop likely serves to target LPA production close to the lysophosphatidic acid receptors); Mus musculus [Perrakis 2014]
- physiological function (the enzyme promotes MDA-MB-231 breast cancer cell and mouse aortic vascular smooth muscle cell migration in lysophosphatidic acid-dependent and -independent ways, overview. The enzyme binds to integrin adhesion receptors required for cell migration. Integrin-mediated cell surface binding results in enzyme uptake and intracellular trafficking, critical for the ability of the enzyme to promote rapid directionally persistent MDA-MB-231 cell migration); Homo sapiens [Wu 2014]
- physiological function autotaxin is a secreted lysophospholipase D that hydrolyzes lysophosphatidylcholine to generate lysophosphatidic acid, a lipid mediator that activates G protein-coupled receptors to evoke various cellular responses. The produced LPAs are delivered from the active site to cognate G protein-coupled receptors through a hydrophobic channel; Mus musculus [Nishimasu 2011]

Expression:
- autotaxin activity is unaffected by treatment with eicosapentaenoic acid and docosahexaenoic acid, and aspirin has no effect on any endpoint; Homo sapiens [Block 2010]
- no injury-induced increase in release following freeze-wounding; Oryctolagus cuniculus [Tokumura 2012]
- the concentration and enzyme activity of ATX are not affected by nerve injury; Mus musculus [Ma 2010]
- up-regulated (enhanced enzyme expression in the inflamed mucosa from Crohn's disease and ulcerative colitis patients, the enzyme expression is remarkably higher in the actively inflamed mucosa than in the quiescent mucosa in the same patient); Homo sapiens [Hozumi 2013]
- up-regulated (enzyme expression is up-regulated in obese mice in relationship with insulin resistance and impaired glucose tolerance); Mus musculus [Rancoule 2014]
- up-regulated (enzyme expression is up-regulated in obese patients in relationship with insulin resistance and impaired glucose tolerance); Homo sapiens [Rancoule 2014]
- up-regulated (lipopolysaccharide induces autotaxin beta-isoform expression in THP-1 cells); Homo sapiens [Li 2009]
- up-regulated (lipopolysaccharides challenge induces ATX expression and release into the medium); Homo sapiens [Zhao 2011]
- up-regulated (phospholipase Cgamma activation drives increased production of autotaxin in endothelial cells); Mus musculus [Im 2010]

Localisation:
- expressed in the choroid plexus and secreted into the cerebrospinal fluid, not expressed on the cell surface; Rattus norvegicus [Koike 2006]
- cytoplasmic vesicle; Streptomyces chromofuscus [van Meeteren 2005]
- extracellular; Homo sapiens, Rattus norvegicus, Gallus gallus, Mus musculus, Hemiscorpius lepturus, Danio rerio [Xie 2004, Song 2005, Jansen 2005, Morishige 2007, Savaskan 2007, Giganti 2008, Yuelling 2008, Kanda 2008, Inoue 2011, Song 2010, Saunders 2011, Kawaguchi 2013, Morishige 2013, Borchani 2013, Kise 2019]
- extracellular (autotaxin is secreted); Homo sapiens [Zhao 2011]
- extracellular (expression of V5-tagged autotaxin/lysoPLD in HEK293 cells, Western blotting experiments reveal that most of the recombinant autotaxin/lysoPLDaccumulates extracellularly); Homo sapiens [Morris 2007]
- extracellular (in human, the highest levels of mRNA expression for the autotaxin gamma variant is detected in total brain, whereas significantly lower expression levels are observed in peripheral tissues); Homo sapiens [Giganti 2008]
- extracellular (in mouse, the autotaxin gamma variant shows little variation in its distribution, the various levels of expression are apparently lower); Mus musculus [Giganti 2008]
- extracellular (results suggest that cell ATX behaves mainly as a soluble protein); Mus musculus [Pradere 2007]
- extracellular (secreted by various cell types in vertebrates); Rattus norvegicus [Jansen 2007]
- extracellular (secreted into extracellular space without being presented on the cell surface); Rattus norvegicus [Koike 2006]
- extracellular (the enzyme is a secreted); Homo sapiens, Mus musculus, Streptomyces chromofuscus, Loxosceles sp. [Wu 2014, Perrakis 2014]
- extracellular (the enzyme is secreted); Rattus norvegicus, Homo sapiens, Mus musculus [Hausmann 2010, East 2010, Jiang 2011, Fulkerson 2011, Hausmann 2013, Rancoule 2014, Ino 2012]
- membrane; Mus musculus [Tsuboi 2011]
- membrane (recombinant enzyme); Mus musculus [Tsuboi 2015]
- membrane N-terminal transmembrane type glycoprotein; Homo sapiens [Haga 2008]
- microsome; Oryctolagus cuniculus, Rattus norvegicus [Kawasaki 1987, Xie 2004]
- microsome (membrane bound or surface bound); Rattus norvegicus [Wykle 1977]
- nucleus; Rattus norvegicus [Sugimoto 2006, Aoyama 2011]

Source tissue:
- secreted cell motility-stimulating exo-phosphodiesterase with lysophospholipase D activity. Distribution of autotaxin in the developing and lesioned brain, function of autotaxin in oligodendrocyte precursor cells and brain injuries. Visual localization of NPP-2 in the brain. Developmental regulation of ATX. Cellular and subcellular distribution of ATX shown. These data indicate that ATX expression commences prior to the onset of myelin protein expression and myelination in the brain. Developmental regulation of autotaxin (ATX) mRNA expression in the brain. ATX is expressed in early and late oligodendrocyte precursor cells (OPCs). ATX is up-regulated and cell-type-specifically expressed following neurotrauma; Mus musculus, Rattus norvegicus [Savaskan 2007]
- the enzyme is abundantly secreted by adipose tissue where it is 2-3 times more expressed in adipocytes than in the stromal-vascular cells containing, among others, the preadipocytes; Mus musculus [Rancoule 2014]
- 4T1 cell; Mus musculus [David 2010]
- A-2058 cell (secrets the mature ATX); Homo sapiens [Inoue 2011]
- A-549 cell; Homo sapiens [Zhao 2011]
- adipocyte; Mus musculus, Homo sapiens [Rancoule 2014]
- adipocyte (Immunocyto-fluorescence microscopy reveals that ATX is detected in 3T3F442A adipocytes and is almost undetectable in 3T3F442A preadipocytes. 3T3F442A mouse preadipose cell line); Mus musculus [Pradere 2007]
- adipose tissue (despite a lower expression, murine autotaxin alpha is detected in brain and adipose tissue); Mus musculus [Giganti 2008]
- adipose tissue (medium of cultured adipocytes); Homo sapiens [Xie 2004]
- blood; Homo sapiens [Song 2010, Saunders 2011, Fulkerson 2011]
- blood (present in circulating blood. ATX is responsible for bulk lysophosphatidic acid production in plasma. Stabilizes blood vessels and is required for embryonic vasculature by producing lysophosphatidic acid); Mus musculus [Tanaka 2006]
- blood plasma; Mus musculus, Homo sapiens, Rattus norvegicus [Nakasaki 2008, Federico 2008, Iwasawa 2009, Fotopoulou 2010, Endo 2009, Block 2010, Ino 2012]
- blood plasma (high phosphodiesterase Ialpha/autotoxin levels); Homo sapiens [Yuelling 2008]
- blood serum; Homo sapiens, Bos taurus [Nakamura 2007, Liu 2007]
- blood serum (activity progressively increases throughout pregnancy); Homo sapiens [Tokumura 2009]
- blood vessel; Gallus gallus [Morishige 2013]
- blood vessel (intestinal, colonic microvessels); Homo sapiens [Hozumi 2013]
- blood vessel (intestinal, colonic microvessels, high endothelial venules-like vessels); Mus musculus [Hozumi 2013]
- brain; Rattus norvegicus, Mus musculus [Wykle 1974, Wykle 1991, Xie 2004, Sugimoto 2006, Ferry 2007, Aoyama 2011, Tsuboi 2011, Tsuboi 2015, Ohshima 2015]
- brain (autotaxin beta is expressed in brain and peripheral tissues. Tissue distribution of the three isoforms alpha, beta, and gamma); Mus musculus [Giganti 2008]
- brain (autotaxin gamma is expressed in brain and peripheral tissues. Tissue distribution of the three isoforms alpha, beta, and gamma); Mus musculus [Giganti 2008]
- brain (cloning and tissue distribution of the three isoforms alpha, beta, and gamma. Human isoform total autotaxin mRNA expression, quantitative PCR is presented in 21 tissues); Homo sapiens [Giganti 2008]
- brain (developmental regulation of autotaxin shown by mRNA expression in the brain, analyzed by quanitative RT-PCR, using recombined ATX-green fluorescent protein (GFP), immunocytochemistry visualized with 3,3'-diaminobenzidine as a chromogen, for double-labeling immunofluorescence several markers used); Mus musculus [Savaskan 2007]

Enzyme: EC 3.1.4.39: alkylglycerophosphoethanolamine phosphodiesterase.

References:
[Kawasaki 1987] Kawasaki, T.; Snyder, F. The metabolism of lyso-platelet-activating factor (1-O-alkyl-2-lyso-sn-glycero-3-phosphocholine) by a calcium-dependent lysophospholipase D in rabbit kidney medulla (1987), Biochim. Biophys. Acta, 920, 85-93.
[Wykle 1977] Wykle, R.L.; Kraemer, W.F.; Schremmer, J.M. Studies of lysophospholipase D of rat liver and other tissues (1977), Arch. Biochem. Biophys., 184, 149-155.
[Wykle 1974] Wykle, R.L.; Schremmer, J.M. A lysophospholipase D pathway in the metabolism of ether-linked lipids in brain microsomes (1974), J. Biol. Chem., 249, 1742-1746.
[Wykle 1991] Wykle, L.; Strum, J.C. Lysophospholipase D (1991), Methods Enzymol., 197, 583-590.
[Xie 2004] Xie, Y.; Meier, K.E. Lysophospholipase D and its role in LPA production (2004), Cell. Signal., 16, 975-981.
[Song 2005] Song, J.; Clair, T.; Noh, J.H.; Eun, J.W.; Ryu, S.Y.; Lee, S.N.; Ahn, Y.M.; Kim, S.Y.; Lee, S.H.; Park, W.S.; Yoo, N.J.; Lee, J.Y.; Nam, S.W. Autotaxin (lysoPLD/NPP2) protects fibroblasts from apoptosis through its enzymatic product, lysophosphatidic acid, utilizing albumin-bound substrate (2005), Biochem. Biophys. Res. Commun., 337, 967-975.
[Koike 2006] Koike, S.; Keino-Masu, K.; Ohto, T.; Masu, M. The N-terminal hydrophobic sequence of autotaxin (ENPP2) functions as a signal peptide (2006), Genes Cells, 11, 133-142.
[van Meeteren 2005] van Meeteren, L.A.; Ruurs, P.; Christodoulou, E.; Goding, J.W.; Takakusa, H.; Kikuchi, K.; Perrakis, A.; Nagano, T.; Moolenaar, W.H. Inhibition of autotaxin by lysophosphatidic acid and sphingosine 1-phosphate (2005), J. Biol. Chem., 280, 21155-21161.
[Jansen 2005] Jansen, S.; Stefan, C.; Creemers, J.W.; Waelkens, E.; Van Eynde, A.; Stalmans, W.; Bollen, M. Proteolytic maturation and activation of autotaxin (NPP2), a secreted metastasis-enhancing lysophospholipase D (2005), J. Cell Sci., 118, 3081-3089.
[Sugimoto 2006] Sugimoto, S.; Sugimoto, H.; Aoyama, C.; Aso, C.; Mori, M.; Izumi, T. Purification and characterization of lysophospholipase D from rat brain (2006), Biochim. Biophys. Acta, 1761, 1410-1418.
[Morishige 2007] Morishige, J.; Touchika, K.; Tanaka, T.; Satouchi, K.; Fukuzawa, K.; Tokumura, A. Production of bioactive lysophosphatidic acid by lysophospholipase D in hen egg white (2007), Biochim. Biophys. Acta, 1771, 491-499.
[Pradere 2007] Pradere, J.P.; Tarnus, E.; Gres, S.; Valet, P.; Saulnier-Blache, J.S. Secretion and lysophospholipase D activity of autotaxin by adipocytes are controlled by N-glycosylation and signal peptidase (2007), Biochim. Biophys. Acta, 1771, 93-102.
[Savaskan 2007] Savaskan, N.E.; Rocha, L.; Kotter, M.R.; Baer, A.; Lubec, G.; van Meeteren, L.A.; Kishi, Y.; Aoki, J.; Moolenaar, W.H.; Nitsch, R.; Braeuer, A.U. Autotaxin (NPP-2) in the brain: cell type-specific expression and regulation during development and after neurotrauma (2007), Cell. Mol. Life Sci., 64, 230-243.
[Nakamura 2007] Nakamura, K.; Ohkawa, R.; Okubo, S.; Tozuka, M.; Okada, M.; Aoki, S.; Aoki, J.; Arai, H.; Ikeda, H.; Yatomi, Y. Measurement of lysophospholipase D/autotaxin activity in human serum samples (2007), Clin. Biochem., 40, 274-277.
[Ferry 2007] Ferry, G.; Giganti, A.; Coge, F.; Bertaux, F.; Thiam, K.; Boutin, J.A. Functional invalidation of the autotaxin gene by a single amino acid mutation in mouse is lethal (2007), FEBS Lett., 581, 3572-3578.
[Liu 2007] Liu, X.W.; Sok, D.E.; Yook, H.S.; Sohn, C.B.; Chung, Y.J.; Kim, M.R. Inhibition of lysophospholipase D activity by unsaturated lysophosphatidic acids or seed extracts containing 1-linoleoyl and 1-oleoyl lysophosphatidic acid (2007), J. Agric. Food Chem., 55, 8717-8722.
[Tanaka 2006] Tanaka, M.; Okudaira, S.; Kishi, Y.; Ohkawa, R.; Iseki, S.; Ota, M.; Noji, S.; Yatomi, Y.; Aoki, J.; Arai, H. Autotaxin stabilizes blood vessels and is required for embryonic vasculature by producing lysophosphatidic acid (2006), J. Biol. Chem., 281, 25822-25830.
[Jansen 2007] Jansen, S.; Callewaert, N.; Dewerte, I.; Andries, M.; Ceulemans, H.; Bollen, M. An essential oligomannosidic glycan chain in the catalytic domain of autotaxin, a secreted lysophospholipase-D (2007), J. Biol. Chem., 282, 11084-11091.
[Giganti 2008] Giganti, A.; Rodriguez, M.; Fould, B.; Moulharat, N.; Coge, F.; Chomarat, P.; Galizzi, J.P.; Valet, P.; Saulnier-Blache, J.S.; Boutin, J.A.; Ferry, G. Murine and human autotaxin alpha, beta, gamma isoforms: Gene organization, tissue distribution and biochemical characterization (2008), J. Biol. Chem., 283, 7776-7789.
[Morris 2007] Morris, A.J.; Smyth, S.S. Measurement of autotaxin/lysophospholipase D activity (2007), Methods Enzymol., 434, 89-104.
[Haga 2008] Haga, A.; Hashimoto, K.; Tanaka, N.; Nakamura, K.T.; Deyashiki, Y. Scalable purification and characterization of the extracellular domain of human autotaxin from prokaryotic cells (2008), Protein Expr. Purif., 59, 9-17.
[Nakasaki 2008] Nakasaki, T.; Tanaka, T.; Okudaira, S.; Hirosawa, M.; Umemoto, E.; Otani, K.; Jin, S.; Bai, Z.; Hayasaka, H.; Fukui, Y.; Aozasa, K.; Fujita, N.; Tsuruo, T.; Ozono, K.; Aoki, J.; Miyasaka, M. Involvement of the lysophosphatidic acid-generating enzyme autotaxin in lymphocyte-endothelial cell interactions (2008), Am. J. Pathol., 173, 1566-1576.
[Yuelling 2008] Yuelling, L.M.; Fuss, B. Autotaxin (ATX): a multi-functional and multi-modular protein possessing enzymatic lysoPLD activity and matricellular properties (2008), Biochim. Biophys. Acta, 1781, 525-530.
[Federico 2008] Federico, L.; Pamuklar, Z.; Smyth, S.S.; Morris, A.J. Therapeutic potential of autotaxin/lysophospholipase d inhibitors (2008), Curr. Drug Targets, 9, 698-708.
[Tokumura 2009] Tokumura, A.; Kume, T.; Taira, S.; Yasuda, K.; Kanzaki, H. Altered activity of lysophospholipase D, which produces bioactive lysophosphatidic acid and choline, in serum from women with pathological pregnancy (2009), Mol. Hum. Reprod., 15, 301-310.
[Kanda 2008] Kanda, H.; Newton, R.; Klein, R.; Morita, Y.; Gunn, M.D.; Rosen, S.D. Autotaxin, an ectoenzyme that produces lysophosphatidic acid, promotes the entry of lymphocytes into secondary lymphoid organs (2008), Nat. Immunol., 9, 415-423.
[Wakelam 2008] Wakelam, M.; Powner, D.; Pettitt, T. Determination of phospholipase D, lysophospholipase D and DG kinase signaling pathways in disease states by mass spectrometry (2008), Adv. Enzyme Regul., 48, 254-260.
[Iwasawa 2009] Iwasawa, Y.; Fujii, T.; Nagamatsu, T.; Kawana, K.; Okudaira, S.; Miura, S.; Matsumoto, J.; Tomio, A.; Hyodo, H.; Yamashita, T.; Oda, K.; Kozuma, S.; Aoki, J.; Yatomi, Y.; Taketani, Y. Expression of autotaxin, an ectoenzyme that produces lysophosphatidic acid, in human placenta (2009), Am. J. Reprod. Immunol., 62, 90-95.
[Li 2009] Li, S.; Zhang, J. Lipopolysaccharide induces autotaxin expression in human monocytic THP-1 cells (2009), Biochem. Biophys. Res. Commun., 378, 264-268.
[Liu 2009] Liu, S.; Murph, M.; Panupinthu, N.; Mills, G.B. ATX-LPA receptor axis in inflammation and cancer (2009), Cell Cycle, 8, 3695-3701.
[Fotopoulou 2010] Fotopoulou, S.; Oikonomou, N.; Grigorieva, E.; Nikitopoulou, I.; Paparountas, T.; Thanassopoulou, A.; Zhao, Z.; Xu, Y.; Kontoyiannis, D.L.; Remboutsika, E.; Aidinis, V. ATX expression and LPA signalling are vital for the development of the nervous system (2010), Dev. Biol., 339, 451-464.
[Endo 2009] Endo, T.; Kano, K.; Motoki, R.; Hama, K.; Okudaira, S.; Ishida, M.; Ogiso, H.; Tanaka, M.; Matsuki, N.; Taguchi, R.; Kanai, M.; Shibasaki, M.; Arai, H.; Aoki, J. Lysophosphatidylmethanol is a pan lysophosphatidic acid receptor agonist and is produced by autotaxin in blood (2009), J. Biochem., 146, 283-293.
[Jansen 2009b] Jansen, S.; Andries, M.; Derua, R.; Waelkens, E.; Bollen, M. Domain interplay mediated by an essential disulfide linkage is critical for the activity and secretion of the metastasis-promoting enzyme autotaxin (2009), J. Biol. Chem., 284, 14296-14302.
[Koike 2009] Koike, S.; Keino-Masu, K.; Ohto, T.; Sugiyama, F.; Takahashi, S.; Masu, M. Autotaxin/lysophospholipase D-mediated lysophosphatidic acid signaling is required to form distinctive large lysosomes in the visceral endoderm cells of the mouse yolk sac (2009), J. Biol. Chem., 284, 33561-33570.
[Ma 2010] Ma, L.; Uchida, H.; Nagai, J.; Inoue, M.; Aoki, J.; Ueda, H. Evidence for de novo synthesis of lysophosphatidic acid in the spinal cord through phospholipase A2 and autotaxin in nerve injury-induced neuropathic pain (2010), J. Pharmacol. Exp. Ther., 333, 540-546.
[Im 2010] Im, E.; Motiejunaite, R.; Aranda, J.; Park, E.Y.; Federico, L.; Kim, T.I.; Clair, T.; Stracke, M.L.; Smyth, S.; Kazlauskas, A. PLCgamma activation drives increased production of autotaxin in endothelial cells and LPA-dependent regression (2010), Mol. Cell. Biol., 30, 2401-2410.
[David 2010] David, M.; Wannecq, E.; Descotes, F.; Jansen, S.; Deux, B.; Ribeiro, J.; Serre, C.M.; Gres, S.; Bendriss-Vermare, N.; Bollen, M.; Saez, S.; Aoki, J.; Saulnier-Blache, J.S.; Clezardin, P.; Peyruchaud, O. Cancer cell expression of autotaxin controls bone metastasis formation in mouse through lysophosphatidic acid-dependent activation of osteoclasts (2010), PLoS ONE, 5, e9741.
[Block 2010] Block, R.C.; Duff, R.; Lawrence, P.; Kakinami, L.; Brenna, J.T.; Shearer, G.C.; Meednu, N.; Mousa, S.; Friedman, A.; Harris, W.S.; Larson, M.; Georas, S. The effects of EPA, DHA, and aspirin ingestion on plasma lysophospholipids and autotaxin (2010), Prostaglandins Leukot. Essent. Fatty Acids, 82, 87-95.
[Hausmann 2010] Hausmann, J.; Christodoulou, E.; Kasiem, M.; De Marco, V.; van Meeteren, L.A.; Moolenaar, W.H.; Axford, D.; Owen, R.L.; Evans, G.; Perrakis, A. Mammalian cell expression, purification, crystallization and microcrystal data collection of autotaxin/ENPP2, a secreted mammalian glycoprotein (2010), Acta Crystallogr. Sect. F, 66, 1130-1135.
[Inoue 2011] Inoue, K.; Tanaka, N.; Haga, A.; Yamasaki, K.; Umeda, T.; Kusakabe, Y.; Sakamoto, Y.; Nonaka, T.; Deyashiki, Y.; Nakamura, K.T. Crystallization and preliminary X-ray crystallographic analysis of human autotaxin (2011), Acta Crystallogr. Sect. F, 67, 450-453.
[Tania 2010] Tania, M.; Khan, A.; Zhang, H.; Li, J.; Song, Y. Autotaxin: a protein with two faces (2010), Biochem. Biophys. Res. Commun., 401, 493-497.
[Zhao 2011] Zhao, J.; He, D.; Berdyshev, E.; Zhong, M.; Salgia, R.; Morris, A.J.; Smyth, S.S.; Natarajan, V.; Zhao, Y. Autotaxin induces lung epithelial cell migration through lysoPLD activity-dependent and -independent pathways (2011), Biochem. J., 439, 45-55.
[Aoyama 2011] Aoyama, C.; Sugimoto, H.; Ando, H.; Yamashita, S.; Horibata, Y.; Sugimoto, S.; Satou, M. The heterotrimeric G protein subunits Galphaq and Gbeta1 have lysophospholipase D activity (2011), Biochem. J., 440, 241-250.
[Tsuboi 2011] Tsuboi, K.; Okamoto, Y.; Ikematsu, N.; Inoue, M.; Shimizu, Y.; Uyama, T.; Wang, J.; Deutsch, D.G.; Burns, M.P.; Ulloa, N.M.; Tokumura, A.; Ueda, N. Enzymatic formation of N-acylethanolamines from N-acylethanolamine plasmalogen through N-acylphosphatidylethanolamine-hydrolyzing phospholipase D-dependent and -independent pathways (2011), Biochim. Biophys. Acta, 1811, 565-577.
[East 2010] East, J.E.; Kennedy, A.J.; Tomsig, J.L.; De Leon, A.R.; Lynch, K.R.; Macdonald, T.L. Synthesis and structure-activity relationships of tyrosine-based inhibitors of autotaxin (ATX) (2010), Bioorg. Med. Chem. Lett., 20, 7132-7136.
[Jiang 2011] Jiang, G.; Madan, D.; Prestwich, G.D. Aromatic phosphonates inhibit the lysophospholipase D activity of autotaxin (2011), Bioorg. Med. Chem. Lett., 21, 5098-5101.
[Song 2010] Song, Y.; Dilger, E.; Bell, J.; Barton, W.A.; Fang, X. Large scale purification and characterization of recombinant human autotaxin/lysophospholipase D from mammalian cells (2010), BMB Rep., 43, 541-546.
[Saunders 2011] Saunders, L.P.; Cao, W.; Chang, W.C.; Albright, R.A.; Braddock, D.T.; De La Cruz, E.M. Kinetic analysis of autotaxin reveals substrate-specific catalytic pathways and a mechanism for lysophosphatidic acid distribution (2011), J. Biol. Chem., 286, 30130-30141.
[Fulkerson 2011] Fulkerson, Z.; Wu, T.; Sunkara, M.; Kooi, C.V.; Morris, A.J.; Smyth, S.S. Binding of autotaxin to integrins localizes lysophosphatidic acid production to platelets and mammalian cells (2011), J. Biol. Chem., 286, 34654-34663.
[Yukiura 2011] Yukiura, H.; Hama, K.; Nakanaga, K.; Tanaka, M.; Asaoka, Y.; Okudaira, S.; Arima, N.; Inoue, A.; Hashimoto, T.; Arai, H.; Kawahara, A.; Nishina, H.; Aoki, J. Autotaxin regulates vascular development via multiple lysophosphatidic acid (LPA) receptors in zebrafish (2011), J. Biol. Chem., 286, 43972-43983.
[Hausmann 2011] Hausmann, J.; Kamtekar, S.; Christodoulou, E.; Day, J.E.; Wu, T.; Fulkerson, Z.; Albers, H.M.; van Meeteren, L.A.; Houben, A.J.; van Zeijl, L.; Jansen, S.; Andries, M.; Hall, T.; Pegg, L.E.; Benson, T.E.; Kasiem, M.; Harlos, K.; Kooi, C.W.; Smyth, S.S.; Ovaa, H.; Bollen, M.; Morris, A.J.; Moolenaar, W.H.; Perrakis, A. Structural basis of substrate discrimination and integrin binding by autotaxin (2011), Nat. Struct. Mol. Biol., 18, 198-204.
[Nishimasu 2011] Nishimasu, H.; Okudaira, S.; Hama, K.; Mihara, E.; Dohmae, N.; Inoue, A.; Ishitani, R.; Takagi, J.; Aoki, J.; Nureki, O. Crystal structure of autotaxin and insight into GPCR activation by lipid mediators (2011), Nat. Struct. Mol. Biol., 18, 205-212.
[Kawaguchi 2013] Kawaguchi, M.; Okabe, T.; Okudaira, S.; Nishimasu, H.; Ishitani, R.; Kojima, H.; Nureki, O.; Aoki, J.; Nagano, T. Screening and X-ray crystal structure-based optimization of autotaxin (ENPP2) inhibitors, using a newly developed fluorescence probe (2013), ACS Chem. Biol., 8, 1713-1721.
[Hausmann 2013] Hausmann, J.; Perrakis, A.; Moolenaar, W.H. Structure-function relationships of autotaxin, a secreted lysophospholipase D (2013), Adv. Biol. Regul., 53, 112-117.
[Rancoule 2014] Rancoule, C.; Dusaulcy, R.; Treguer, K.; Gres, S.; Attane, C.; Saulnier-Blache, J.S. Involvement of autotaxin/lysophosphatidic acid signaling in obesity and impaired glucose homeostasis (2014), Biochimie, 96, 140-143.
[Ino 2012] Ino, M.; Shimizu, Y.; Tanaka, T.; Tokumura, A. Alterations of plasma levels of lysophosphatidic acid in response to fasting of rats (2012), Biol. Pharm. Bull., 35, 2059-2063.
[Wu 2014] Wu, T.; Kooi, C.V.; Shah, P.; Charnigo, R.; Huang, C.; Smyth, S.S.; Morris, A.J. Integrin-mediated cell surface recruitment of autotaxin promotes persistent directional cell migration (2014), FASEB J., 28, 861-870.
[Perrakis 2014] Perrakis, A.; Moolenaar, W.H. Autotaxin: structure-function and signaling (2014), J. Lipid Res., 55, 1010-1018.
[Hozumi 2013] Hozumi, H.; Hokari, R.; Kurihara, C.; Narimatsu, K.; Sato, H.; Sato, S.; Ueda, T.; Higashiyama, M.; Okada, Y.; Watanabe, C.; Komoto, S.; Tomita, K.; Kawaguchi, A.; Nagao, S.; Miura, S. Involvement of autotaxin/lysophospholipase D expression in intestinal vessels in aggravation of intestinal damage through lymphocyte migration (2013), Lab. Invest., 93, 508-519.
[Morishige 2013] Morishige, J.; Uto, Y.; Hori, H.; Satouchi, K.; Yoshiomoto, T.; Tokumura, A. Lysophosphatidic acid produced by hen egg white lysophospholipase D induces vascular development on extraembryonic membranes (2013), Lipids, 48, 251-262.
[Tokumura 2012] Tokumura, A.; Taira, S.; Kikuchi, M.; Tsutsumi, T.; Shimizu, Y.; Watsky, M.A. Lysophospholipids and lysophospholipase D in rabbit aqueous humor following corneal injury (2012), Prostaglandins Other Lipid Mediat., 97, 83-89.
[Borchani 2013] Borchani, L.; Sassi, A.; Ben Gharsa, H.; Safra, I.; Shahbazzadeh, D.; Ben Lasfar, Z.; El Ayeb, M. The pathological effects of heminecrolysin, a dermonecrotic toxin from Hemiscorpius lepturus scorpion venom are mediated through its lysophospholipase D activity (2013), Toxicon, 68, 30-39.
[Tsuboi 2015] Tsuboi, K.; Okamoto, Y.; Rahman, I.A.; Uyama, T.; Inoue, T.; Tokumura, A.; Ueda, N. Glycerophosphodiesterase GDE4 as a novel lysophospholipase D a possible involvement in bioactive N-acylethanolamine biosynthesis (2015), Biochim. Biophys. Acta, 1851, 537-548 .
[Kise 2019] Kise, R.; Okasato, R.; Kano, K.; Inoue, A.; Kawahara, A.; Aoki, J. Identification and biochemical characterization of a second zebrafish autotaxin gene (2019), J. Biochem., 165, 269-275 .
[Ohshima 2015] Ohshima, N.; Kudo, T.; Yamashita, Y.; Mariggio, S.; Araki, M.; Honda, A.; Nagano, T.; Isaji, C.; Kato, N.; Corda, D.; Izumi, T.; Yanaka, N. New members of the mammalian glycerophosphodiester phosphodiesterase family GDE4 and GDE7 produce lysophosphatidic acid by lysophospholipase D activity (2015), J. Biol. Chem., 290, 4260-4271 .